Dmgdh (MGI:MGI:1921379)
Organism: Mus musculus
Type: Gene Ontology causal activity model

Other statements:
- Dmgdh (located in mitochondrion (part of brain)) [PMID 14651853]
- Dmgdh (located in mitochondrion (part of heart)) [PMID 14651853]
- Dmgdh (located in mitochondrion (part of liver)) [PMID 14651853]
- Dmgdh (located in mitochondrion (part of metanephros)) [PMID 14651853]
- Dmgdh (located in mitochondrion) [PMID 18614015]